Aberrant Myc expression causes mammary cancer
Key signalling nodes in mammary gland development and cancer: Myc. Nancy E Hynes, et al. Breast Cancer Res. 2009;11(5):210-210. PMC2790850, Figure 2

Aberrant Myc expression causes mammary cancer. Myc is deregulated in most mammary tumors by multiple mechanisms, including gene amplification, or aberrant expression due to alterations in signaling pathways that influence Myc RNA or protein levels as well as its transcriptional activity. Each of the indicated proteins or pathways impacts on Myc expression or activity in mammary cancer. Specifically, the Notch and Wnt pathway effectors, Notch intracellular domain/C promoter-binding factor 1 and β-catenin/T-cell factor, respectively, as well as estrogen receptor alpha (ERα), bind the Myc promoter, thereby stimulating transcription. Dysregulation of transforming growth factor beta (TGFβ) and Brca1 in mammary cancer has been reviewed recently []. TGFβ, via Smads, suppresses Myc expression, while Brca1, which is frequently deregulated in ERα-negative, basal-like breast cancer, normally blocks Myc transcriptional activity. The ubiquitin-specific protease ubiquitin-specific protease 28 (USP28) was found overexpressed in breast tumors [] and stabilizes Myc via antagonizing F-box and WB repeat domain containing 7 (FBW7), which is frequently lost or mutated in breast tumors []. Finally, ErbB2 activation, which is also regulated by ERα, stimulates pathways like rat sarcoma/extracellular signal-related kinase (Ras/Erk) and phosphoinositide 3-kinase/serine/threonine kinase Akt (PI3K/Akt) that influence Myc RNA and protein levels. See text for further details. Myc is an activator of RNA polymerase II-driven transcription for multiple target genes [] and also affects RNA polymerase I- and III-mediated transcription, thus regulating ribosome biogenesis and translation. In cancer cells, the outcome of deregulated Myc will be wide-ranging considering that Myc influences the cell cycle, protein synthesis, cell growth and metabolism, cell death, genomic instability, tumor-induced angiogenesis, adhesion, as well as other cellular functions. This is exemplified by examining the effects of Myc knockdown in breast cancer cell lines, where a genomic and phenotypic analysis revealed that selectively regulated target genes in each cell line were responsible for the differential effects resulting from Myc loss [].

Candidate Homo sapiens genes, from OCR of the figure and alias matching: ERBB2, USP28, BRCA1, MYC
